CMP-3-deoxy-D-manno-octulosonate biosynthesis in Nitrobacter hamburgensis (strain DSM 10229 / NCIMB 13809 / X14)

Class: Nucleotide-sugar biosynthesis

Sub-pathway: CMP-3-deoxy-D-manno-octulosonate from 3-deoxy-D-manno-octulosonate and CTP
Step 1 of 1: 3-deoxy-manno-octulosonate cytidylyltransferase, gene kdsB (Nham_0376), UniProt Q1QR80, EC 2.7.7.38
  3-deoxy-alpha-D-manno-oct-2-ulosonate + CTP = CMP-3-deoxy-beta-D-manno-octulosonate + diphosphate [RHEA:23448]
  Location: Cytoplasm
  Evidence for the pathway: by sequence model
